A KEGG ortholog group

[Functional classification]
- KEGG Orthology (KO) > Brite Hierarchies > Protein families: genetic information processing > Membrane trafficking
- KEGG Orthology (KO) > Brite Hierarchies > Protein families: signaling and cellular processes > Exosome
- Membrane trafficking > Autophagy > Chaperone mediated autophagy (CMA) > Selective cargos
- Exosome > Exosomal proteins > Proteins found in most exosomes

The ortholog described above: annexin A6
KEGG ortholog K17094
Symbol: ANXA6

[Genes in model organisms]
- Homo sapiens (human): ANXA6
- Mus musculus (house mouse): Anxa6
- Rattus norvegicus (rat): Anxa6
- Danio rerio (zebrafish): anxa6

[Cross-references]
- GO: 0005544
- TC: 1.A.31.1.2

[References]
- Cornely R et al. Annexin A6 is an organizer of membrane microdomains to regulate receptor localization and signalling. IUBMB Life 63:1009-17 (2011) doi:10.1002/iub.540
